Olfr96 (MGI:MGI:2177479)
GO-CAM causal activity model. Organism: Mus musculus.

Annotated activities:
- Or11a4 acts causally upstream of or within G protein-coupled receptor signaling pathway [sequence orthology: PMID 14611657]
- Or11a4 acts causally upstream of or within sensory perception of smell [sequence orthology: PMID 14611657]
- Or11a4 has olfactory receptor activity [sequence orthology: PMID 14611657]
Other statements:
- Or11a4 (located in membrane) [sequence orthology: PMID 14611657]